Relations of Homo sapiens TKT in PhosphoSitePlus, through Pathway Commons

TKT has its phosphorylation controlled by AKT1 [PMID 24981175, 31534226]; VRK2 [PMID 15302935, 19664995, 19690332, 20068231, 21406692, 21659604 and 13 more].